UXT (ubiquitously expressed prefoldin like chaperone)
Homo sapiens, CollecTRI2

Regulator class: transcription cofactor
Content: signed links from curated resources and from text mining of abstracts (ExTRI2); counts in brackets are statements of an increase or a decrease

Activated targets (3):
- CASP8 (caspase 8): ExTRI2; PMID 24021647
- AR (androgen receptor): ExTRI2 (2 up, 0 down); PMID 28106301, 23961993, 25434787, 31481081
- KLK3 (kallikrein related peptidase 3): ExTRI2; PMID 14711828

Repressed targets (6):
- CEP55 (centrosomal protein 55): ExTRI2; PMID 33486193
- DKK1 (dickkopf Wnt signaling pathway inhibitor 1): ExTRI2; PMID 28130569
- EREG (epiregulin): ExTRI2; PMID 28106301
- MTOR (mechanistic target of rapamycin kinase): ExTRI2; PMID 32744119
- SENP1 (SUMO specific peptidase 1): ExTRI2; PMID 37468105
- TP53 (tumor protein p53): ExTRI2; PMID 25974965

Targets with no sign in the literature, given a positive sign by the database's default rules (4):
- ESR1 (estrogen receptor 1): ExTRI2; PMID 28106301
- ELK1 (ETS transcription factor ELK1): ExTRI2; PMID 10087202
- PTGDR (prostaglandin D2 receptor): ExTRI2; PMID 28401004
- EZH2 (enhancer of zeste 2 polycomb repressive complex 2 subunit): ExTRI2; PMID 31481081
